MNXR136313: myristoyl-lipoteichoic acid synthesis (n=24), unlinked, D-alanine substituted

Reaction: 24 D-alanine + 24 ATP + Myristoyllipoteichoic acid (n=24), linked, unsubstituted = 24 diphosphate + 24 AMP + Myristoyllipoteichoic acid (n=24), linked, D-alanine substituted
Not balanced or not checked.
Compounds:
- D-alanine (MNXM1105731; chebi:57416), C3H7NO2, charge 0, SMILES C[C@@H]([NH3+])C(=O)[O-]
- ATP (MNXM3; chebi:30616), C10H12N5O13P3, charge -4, SMILES NC1=NC=NC2=C1N=CN2[C@@H]1O[C@H](COP(=O)([O-])OP(=O)([O-])OP(=O)([O-])[O-])[C@@H](O)[C@H]1O
- Myristoyllipoteichoic acid (n=24), linked, unsubstituted (MNXM5827; seedM:cpd15747)
- diphosphate (MNXM11; chebi:33019), HO7P2, charge -3, SMILES [H]OP(=O)([O-])OP(=O)([O-])[O-]
- AMP (MNXM728294; chebi:456215), C10H12N5O7P, charge -2, SMILES NC1=NC=NC2=C1N=CN2[C@@H]1O[C@H](COP(=O)([O-])[O-])[C@@H](O)[C@H]1O
- Myristoyllipoteichoic acid (n=24), linked, D-alanine substituted (MNXM8892; seedM:cpd15774)

The same reaction in each source database:
- ModelSEED rxn10317 (myristoyl-lipoteichoic acid synthesis (n=24), unlinked, D-alanine substituted): 24 ATP + 24 D-Alanine + Myristoyllipoteichoic acid (n=24), linked, unsubstituted = 24 PPi + 24 AMP + 50 H+ + Myristoyllipoteichoic acid (n=24), linked, D-alanine substituted
